A KEGG ortholog group

## Reactions catalysed
- Quillaic acid 3-O-beta-D-glucuronide + UDP-alpha-D-galactose <=> Quillaic acid 3-O-beta-D-galactosyl-1,2-beta-D-glucuronide + UDP (R13152)

## Pathways
- Biosynthesis of various plant secondary metabolites (map00999)
- Metabolic pathways (map01100)
- Biosynthesis of secondary metabolites (map01110)

## Modules
- QS-7 biosynthesis, 2,3-epoxysqualene => QS-7 (M00971)

## Functional classification
- Glycosyltransferase reactions [br08203.html] > Galactosyltransferase reactions

This ortholog is quillaic acid 3-O-GlcA beta-1,2-galactosyltransferase.
KEGG ortholog K26484
Symbol: UGT73CU3
EC: 2.4.1.-

## References
- Reed J et al. Elucidation of the pathway for biosynthesis of saponin adjuvants from the soapbark tree. Science 379:1252-1264 (2023) doi:10.1126/science.adf3727
